EC 2.7.7.6: DNA-directed RNA polymerase (BRENDA) (part 5 of 10)
Reaction: nucleoside triphosphate + RNAn = diphosphate + RNAn+1

Protein in Mus musculus: studied in [Kruhlak 2007, Drygin 2010, Merkulova 2015, Hwang 2014]; male C57Bl6 mice [Ignacak 2009]
Natural substrates and products in Mus musculus: two distinct forms, Pol Ialpha and Pol Ibeta. Both forms are catalytically active, but only Pol Ibeta can assemble into productive transcription initiation complexes. Regulation of Pol I transcription during cell cycle progression involving cytokines, and structural organization of mammalian rDNA repeats and the basal factors required for transcription initiation, overview. The activity of basal Pol I factors is regulated by posttranslational modifications [Drygin 2010]; nucleoside triphosphate + RNAn -> diphosphate + RNAn+1 (template is DNA, epigenetic control of rDNA transcription, regulation system of RNA polymerase, detailed overview) [Drygin 2010]; intermittent hypoxia, a major pathological factor in the development of neural deficits associated with sleep-disordered breathing, regulates RNA polymerase II in hippocampus and prefrontal cortex. Chronic intermittent hypoxia, but not sustained hypoxia, stimulates hydroxylation of Pro1465 in large subunit of RNA polymerase II and phosphorylation of Ser5 of Rpb1, specifically in the CA1 region of the hippocampus and in the prefrontal cortex but not in other regions of the brain, requiring the von Hippel-Lindau tumor suppressor. Mice exposed to chronic IH demonstrated cognitive deficits related to dysfunction in those brain regions, overview [Ignacak 2009]; nucleoside triphosphate + RNAn -> diphosphate + RNAn+1 [Merkulova 2015]; the enzyme binds to the iNOS promoter [Hwang 2014]
Substrates and products in Mus musculus: nucleoside triphosphate + RNAn -> diphosphate + RNAn+1 [Kruhlak 2007]; nucleoside triphosphate + RNAn -> diphosphate + RNAn+1 (template is DNA) [Drygin 2010]
Metals and ions in Mus musculus: Mg2+ (required) [Merkulova 2015]
Activators (+) in Mus musculus: CK2 (is associated with Pol I, the initiation-competent subclass of Pol I, CK2 phosphorylates a number of proteins involved in Pol I transcription and pre-rRNA processing, including UBF, TIF-IA, SL1/TIF-IB, topoisomerase IIa, nucleolin, and nucleophosmin, overview) [Drygin 2010]; The activity of basal Pol I factors is regulated by posttranslational modifications [Drygin 2010]; PAF53 (a 53-kDa protein that is associated with Pol I, recruitment of Pol I to the pre-initiation complex requires the interaction of UBF with SL1/TIF-IB and with PAF53) [Drygin 2010]; TAFI protein (performs important tasks in transcription complex assembly, mediating specific interactions between the rDNA promoter and Pol I, thereby recruiting Pol I, together with a collection of Pol I-associated factors, to rDNA) [Drygin 2010]; TIF-IB/SL 1 (Pol I promoter specificity is conferred by TIF-IB/SL1, a protein complex containing the TATA binding protein and five TATA binding protein-associated factors, including TAFI110/95, TAFI68, TAFI48, TAFI35, and TAFI12) [Drygin 2010]; upstream binding factor (UBF, activates rRNA gene transcription by several means, for example, by recruiting Pol I to the rDNA promoter, by stabilizing binding of TIF-IB/SL1, and by displacing nonspecific DNA binding proteins such as histone H1. And UBF has additional roles in regulation of Pol I promoter escape and transcription elongation) [Drygin 2010]; intermittent hypoxia, a major pathological factor in the development of neural deficits associated with sleep-disordered breathing, regulates RNA polymerase II in hippocampus and prefrontal cortex. Chronic intermittent hypoxia, but not sustained hypoxia, stimulates hydroxylation of Pro1465 in large subunit of RNA polymerase II and phosphorylation of Ser5 of Rpb1, specifically in the CA1 region of the hippocampus and in the prefrontal cortex but not in other regions of the brain, requiring the von Hippel-Lindau tumor suppressor. Mice exposed to chronic IH demonstrated cognitive deficits related to dysfunction in those brain regions [Ignacak 2009]; lipopolysaccharides enhance the binding of the enzyme to the iNOS promoter. GlcN enhances RNAPII O-GlcNAcylation, but inhibits iNOS promoter binding [Hwang 2014]
Inhibitors (-) in Mus musculus: etoposide (treatment with 0.02 mM etoposide leads to a transient inhibition of rRNA synthesis) [Kruhlak 2007]; gamma irradiation leads to a transient inhibition of rRNA synthesis, but Pol I transcription is not blocked by DNA damage itself, but by the action of DNA repair enzymes [Kruhlak 2007]; oncogenes and tumor suppressors control Pol I transcription, overview. Development of drugs that target the Pol I transcription machinery at different points, overveiw [Drygin 2010]
Function in Mus musculus: physiological function (detailed overview) [Drygin 2010]; physiological function (basal transcriptional activity and RNAPII DNA binding might be associated with the O-GlcNAcylation and/or phosphorylation state of RNAPII, which can involve changed association with other transcription factors during inflammation) [Hwang 2014]
Expression in Mus musculus: down-regulated (mitotic silencing of Pol I transcription is caused by Cdk1/cyclin B-dependent phosphorylation of a single threonine residue Thr852 at TAFI110 that impairs the interaction of SL1/TIF-IB with UBF) [Drygin 2010]; up-regulated (at the end of mitosis, Cdc14B, a phosphatase that is sequestered in an inactive state in the nucleolus during interphase and is released from rDNA during mitosis, dephosphorylates Thr852, thereby activating SL1 and relieving mitotic repression of Pol I transcription) [Drygin 2010]
Localisation in Mus musculus: nucleus [Drygin 2010, Ignacak 2009, Merkulova 2015, Hwang 2014]
Source tissue in Mus musculus: MEF cell [Kruhlak 2007]; carcinoma cell [Drygin 2010]; fibroblast [Drygin 2010, Merkulova 2015]; lung [Drygin 2010]; aside from growth-dependent regulation, Pol I transcription also oscillates during cell cycle progression. Transcription is maximal during S- and G2-phase, subsides during mitosis, and then slowly recovers during G1-phase [Drygin 2010]; brain [Ignacak 2009]; hippocampus [Ignacak 2009]; prefrontal cortex [Ignacak 2009]; 3T3 cell [Merkulova 2015]; RAW-264.7 cell [Hwang 2014]
Post-translational modification in Mus musculus: The activity of basal Pol I factors is regulated by posttranslational modifications, overview, e.g. acetylation is a posttranslational modification that regulates the activity of basal Pol I transcription factors, including UBF and SL1/TIF-IB [Drygin 2010]; several posttranslational modifications of the large subunit of RNA polymerase II, Rpb1, including hydroxylation of Pro1465, nondegradative ubiquitylation of RNA Pol II, and phosphorylation of Ser5. Induction of Rpb1 hydroxylation, phosphorylation, and ubiquitylation requires the presence of the von Hippel-Lindau protein, overview [Ignacak 2009]; phosphoprotein (RNA Pol II phosphorylation at Ser5 within the C-terminal domain) [Ignacak 2009]; ubiquitination (nondegradative ubiquitylation of RNA Pol II subunit Rpb1) [Ignacak 2009]; glycoprotein (the two subunits are simultaneously glycosylated by N-O-acetylglucosamine residues in vivo, glycosylation and phosphorylation of the two subunits is dynamic and differs between the subunits, , also depending on the physiological state of the cell, overview) [Merkulova 2015]; phosphoprotein (the two subunits are simultaneously phosphorylated on serine and threonine residues in vivo, glycosylation and phosphorylation of the three subunits is dynamic and differs between the subunits, also depending on the physiological state of the cell, overview) [Merkulova 2015]; glycoprotein (dynamic O-GlcNAcylation of RNA polymerase II. Lipopolysaccharides reduce the O-linked N-acetylglucosamine modification (O-GlcNAcylation) of RNAPII, but enhance the binding of this enzyme to the iNOS promoter. GlcN enhances RNAPII O-linked GlcNAcylation, but inhibits iNOS promoter binding) [Hwang 2014]
Subunits in Mus musculus: subunits with molecular weights of 49 kDa and 42 kDa and a subunit with a molecular weight of 45 kDa (which is probably a component of the basal transcription factor of RNA polymerase III, since it is not identified in the mouse enzyme) are modified in the composition of the enzyme isolated from mouse fibroblasts. The two subunits are simultaneously phosphorylated and glycosylated (glycosylation by O-N-acetylglucosamine residues) [Merkulova 2015]
pH optimum in Mus musculus: 7.9 (assay at) [Merkulova 2015]
Purification in Mus musculus: RNA polymerase III subunits isolation from fibroblast nuclei by anion exchange chromatography and ultrafiltration [Merkulova 2015]
Application in Mus musculus: drug development (development of drugs that target the Pol I transcription machinery at different points for use in cancer therapies, overview) [Drygin 2010]
Names used in Mus musculus: Pol I [Kruhlak 2007, Drygin 2010]; RNA polymerase I [Kruhlak 2007, Drygin 2010]; RNA polymerase II [Ignacak 2009, Hwang 2014]; RNA polymerase III [Merkulova 2015]; RNAPII [Hwang 2014]

Protein in Sulfolobus acidocaldarius: strain DSM 639 [Zillig 1979, Pühler 1989a]; studied in [Grachev 1989, Kwapisz 2008, Prangishvilli 1982, Azkargorta 2014, Pühler 1989b]; rpo11 (P46217), tfs (Q07271) (rpo11 (P46217): subunit L; strain DSM 639; tfs (Q07271): subunit M; strain DSM 639) [Langer 1993]; rpo7 (P39466) (subunit E) [Langer 1994]; rpo5 (P11521) (subunit H) [Klenk 1992]
Natural substrates and products in Sulfolobus acidocaldarius: nucleoside triphosphate + RNAn -> diphosphate + RNAn+1 [Pühler 1989b]
Substrates and products in Sulfolobus acidocaldarius: determination of the substrate binding site [Grachev 1989]; nucleoside triphosphate + RNAn -> diphosphate + RNAn+1 (DNA-template dependent reaction. The best of the templates is phiH DNA, whereas T7 and T4 DNA are comparatively inactive and P2 DNA is a very weak template) [Prangishvilli 1982]
Metals and ions in Sulfolobus acidocaldarius: K+ (optimal activity at 0.02 M MgCl2 and 0.1 M KCl) [Prangishvilli 1982]; Mg2+ (optimal activity at 0.02 M MgCl2 and 0.1 M KCl) [Prangishvilli 1982]
Inhibitors (-) in Sulfolobus acidocaldarius: no inhibition by 0.1 mg/ml of rifampicin, streptolydigin or alpha-amanitin [Prangishvilli 1982]
Function in Sulfolobus acidocaldarius: structure-based analysis of the evolution of archaeal and eukaryotic DNA-dependent RNA polymerases, overview [Kwapisz 2008]
Post-translational modification in Sulfolobus acidocaldarius: side-chain modification (mapping of methylation and acetylation sites, all observed N-methylated lysines are on the surface of the enzyme) [Azkargorta 2014]
Variants in Sulfolobus acidocaldarius: the enzyme is chemically modified with AMP o-formylphenyl ester followed by reduction with borohydride, the modified protein catalyzes the labeling of its own largest subunit when incubated with [alpha33P]UTP in the presence of poly[d(A-T)], followed by mapping through using cyanogen bromide, hydroxylamine, or amino acid-specific endoproteinases, overview [Grachev 1989]
Subunits in Sulfolobus acidocaldarius: decamer (1 * 122000 + 1 * 101000 + 1 * 44000 + 1 * 32000 + 1 * 24000 + 1 * 17500 + 1 * 13800 + 4 * 11800 + 1 * 11200 + 1 * 10800, SDS-PAGE) [Zillig 1979]; at 0.5 M NH4CI the enzyme exists in the monomeric form [Zillig 1979]; peptide and subunit mapping for determination of the substrate binding site [Grachev 1989]; oligomer (several subunits, e.g. subunit C of 44 kDa) [Pühler 1989a]; secondary structure and organization of multi-subunit DNA-dependent RNA polymerases, overview. The Rpb8/G RNA polymerase subunit is restricted to eukaryotes and Crenarchaea [Kwapisz 2008]; components of the RNA polymerase and their molecular weights determined by SDS-PAGE [Prangishvilli 1982]; x * 100000, SDS-PAGE [Klenk 1992]; x * 9460, calculated from sequence [Klenk 1992]
Molecular weight in Sulfolobus acidocaldarius: 10800 Da (1 * 122000 + 1 * 101000 + 1 * 44000 + 1 * 32000 + 1 * 24000 + 1 * 17500 + 1 * 13800 + 4 * 11800 + 1 * 11200 + 1 * 10800, SDS-PAGE) [Zillig 1979]; 11200 Da (1 * 122000 + 1 * 101000 + 1 * 44000 + 1 * 32000 + 1 * 24000 + 1 * 17500 + 1 * 13800 + 4 * 11800 + 1 * 11200 + 1 * 10800, SDS-PAGE) [Zillig 1979]; 11800 Da (1 * 122000 + 1 * 101000 + 1 * 44000 + 1 * 32000 + 1 * 24000 + 1 * 17500 + 1 * 13800 + 4 * 11800 + 1 * 11200 + 1 * 10800, SDS-PAGE) [Zillig 1979]; 13800 Da (1 * 122000 + 1 * 101000 + 1 * 44000 + 1 * 32000 + 1 * 24000 + 1 * 17500 + 1 * 13800 + 4 * 11800 + 1 * 11200 + 1 * 10800, SDS-PAGE) [Zillig 1979]; 17500 Da (1 * 122000 + 1 * 101000 + 1 * 44000 + 1 * 32000 + 1 * 24000 + 1 * 17500 + 1 * 13800 + 4 * 11800 + 1 * 11200 + 1 * 10800, SDS-PAGE) [Zillig 1979]; 24000 Da (1 * 122000 + 1 * 101000 + 1 * 44000 + 1 * 32000 + 1 * 24000 + 1 * 17500 + 1 * 13800 + 4 * 11800 + 1 * 11200 + 1 * 10800, SDS-PAGE) [Zillig 1979]; 32000 Da (1 * 122000 + 1 * 101000 + 1 * 44000 + 1 * 32000 + 1 * 24000 + 1 * 17500 + 1 * 13800 + 4 * 11800 + 1 * 11200 + 1 * 10800, SDS-PAGE) [Zillig 1979]; 44000 Da (1 * 122000 + 1 * 101000 + 1 * 44000 + 1 * 32000 + 1 * 24000 + 1 * 17500 + 1 * 13800 + 4 * 11800 + 1 * 11200 + 1 * 10800, SDS-PAGE) [Zillig 1979]; 101000 Da (1 * 122000 + 1 * 101000 + 1 * 44000 + 1 * 32000 + 1 * 24000 + 1 * 17500 + 1 * 13800 + 4 * 11800 + 1 * 11200 + 1 * 10800, SDS-PAGE) [Zillig 1979]; 122000 Da (1 * 122000 + 1 * 101000 + 1 * 44000 + 1 * 32000 + 1 * 24000 + 1 * 17500 + 1 * 13800 + 4 * 11800 + 1 * 11200 + 1 * 10800, SDS-PAGE) [Zillig 1979]; 423500 Da [Zillig 1979]; 20470 Da (subunit E, calculated from sequence) [Langer 1994]; 9460 Da (x * 9460, calculated from sequence) [Klenk 1992]; 100000 Da (x * 100000, SDS-PAGE) [Klenk 1992]
pH optimum in Sulfolobus acidocaldarius: 8 (assay at) [Prangishvilli 1982]; 8-8.5 [Prangishvilli 1982]
Temperature optimum in Sulfolobus acidocaldarius: 85 °C (assay at) [Prangishvilli 1982]
Storage in Sulfolobus acidocaldarius: the purified enzyme activity is stable in solution at 4°C even at low ionic strength and in the absence of bivalent metal ions or glycerol, storage in a buffer of low ionic strength containing no bivalent metal ions but 0.001 M EDTA and 10% glycerol at -70°C [Zillig 1979]
Cloning in Sulfolobus acidocaldarius: expression in a phage display using Halobacterium phage phi H, method overview [Zillig 1979]; cloning of the genes for the three large subunits A, B and C, which are organized in line in the order B-A-C, genetic organization, DNA and amino acid sequence determination and anaylsis, the three RNA polymerase subunit genes are cotranscribed together with an ORF of 88 amino acid residues length situated immediately upstream of the B gene and two ORFs of 104 and 130 amino acid residues following the C gene, overview [Pühler 1989a]; genes encoding subunits of the enzyme, DNA and amino acid sequence determination and analysis, genetic organization involving the genes of the transcription machinery, i.e. gene tfis [Langer 1993]
Purification in Sulfolobus acidocaldarius: polyethylene imine precipitation, anion exchange chromatography, heparin and T4-DNA affinity chronatography, and sucrose gradient centrifugation [Zillig 1979]
Names used in Sulfolobus acidocaldarius: DNA-dependent RNA polymerase [Zillig 1979, Pühler 1989a, Langer 1993, Kwapisz 2008, Prangishvilli 1982, Langer 1994, Pühler 1989b]; RNA polymerase [Grachev 1989]; Pol I [Kwapisz 2008]; Pol II [Kwapisz 2008]; pol III [Kwapisz 2008]; RNAP [Azkargorta 2014, Langer 1994, Klenk 1992]; Saci_0834 (subunit E) [Langer 1994]

Protein in Saccharolobus solfataricus: rpo1N (Q980R2), rpo1C (P58192), rpo2 (Q980R1), rpo3 (P95989), rpo7 (Q980A3), Q9UXD9, rpo8 (Q980L5), rpo5 (Q980Q9), rpo6 (Q97ZJ9), rpo11 (Q980K0), rpo10 (Q980Z8), rpo12 (Q97ZX7), rpo13 (Q980B8) (Q980R2: subunit A', P58192: subunit A'', Q980R1: subunit B, P95989: subunit D, Q980A3: subunit E', Q9UXD9: subunit F, Q980L5: subunit G, Q980Q9: subunit H, Q97ZJ9: subunit K, Q980K0: subunit L, Q980Z8: subunit N, Q97ZX7: subunit P, Q980B8: subunit 13) [Hirata 2008]; studied in [Grohmann 2009, Svetlov 2009, Hirata 2009, Kwapisz 2008]
Reaction and mechanism in Saccharolobus solfataricus: nucleoside triphosphate + RNAn = diphosphate + RNAn+1 (reaction mechanism) [Hirata 2008]
Natural substrates and products in Saccharolobus solfataricus: nucleoside triphosphate + RNAn -> diphosphate + RNAn+1 [Hirata 2008]; RNAP function through the transcription cycle with initiation/re-initiation, elongation, and termination, detailed overview [Grohmann 2009]; multi-subunit DNA-dependent RNA polymerases synthesize RNA molecules thousands of nucleotides long. The reiterative reaction of nucleotide condensation occurs at rates of tens of nucleotides per second, invariably linked to the translocation of the enzyme along the DNA template, or threading of the DNA and the nascent RNA molecule through the enzyme. Reiteration of the nucleotide addition/translocation cycle without dissociation from the DNA and RNA requires both isomorphic and metamorphic conformational flexibility of a magnitude substantial enough to accommodate the requisite molecular motions [Svetlov 2009]
Substrates and products in Saccharolobus solfataricus: RNAP adds nucleotides to the 3'-end of the growing RNA and translocates reiteratively, in single nucleotide steps. Translocation mechanism models, concerning conformational changes, allosteric effects and isomerization, and model evaluation, overview [Svetlov 2009]; the enzyme active site is located on the back wall of the channel, where an essential Mg2+ ion is chelated by three Asp of the absolutely conserved NADFDGD motif in the A' subunit [Hirata 2009]
Cofactors in Saccharolobus solfataricus: Fe-S cluster (with 4Fe-4S cluster-binding motif) [Hirata 2009]
Metals and ions in Saccharolobus solfataricus: Iron (the enzyme possesses a unique Fe-S cluster) [Hirata 2008]; Mg2+ (facilitates RNA polymerization) [Grohmann 2009]; Iron (RNA polymerase is a member of the iron-sulfur cluster protein family and contains one 4Fe-4S cluster binding motif) [Hirata 2009]; Mg2+ (the enzyme active site is located on the back wall of the channel, where an essential Mg2+ ion is chelated by three Asp of the absolutely conserved NADFDGD motif in the A' subunit) [Hirata 2009]
Activators (+) in Saccharolobus solfataricus: the archaeal Pol II-like transcription apparatus requires the general transcription factors TBP, TFB, TFE and TFS [Hirata 2009]
Function in Saccharolobus solfataricus: malfunction (reverse translocation, i.e. backtracking, by a distance of one or more nucleotides disrupts the configuration of the catalytic center, leading to a temporary, spontaneously resolved, halt of the RNAP, called pausing, or to a transition into an irreversible arrested state. The latter can be restored to functionality by the endonucleolytic cleavage of the RNA or by pushing the backtracked complex from behind. Non-backtracked paused complexes are also described for bacterial RNAPs, where addition of the incoming NTP is hindered owing to isomerization of the active site into an inactive conformation) [Svetlov 2009]; structure-based analysis of the evolution of archaeal and eukaryotic DNA-dependent RNA polymerases, overview [Kwapisz 2008]
Subunits in Saccharolobus solfataricus: oligomer (structure and modeling of the multi-subunit enzyme complex, RNAP subunits can be divided into three groups concerned with catalysis, assembly of the catalytic subunits and auxiliary functions, overview. The large A and B subunits are split into two polypeptides, A'/A'' and B''/B' according to size, they harbour the binding sites for substrate NTPs, duplex DNA template and a 9 bp DNA-RNA hybrid, and provide the catalytic centre, including three catalytic aspartic acid residues and two Mg2+ ions) [Grohmann 2009]; conformational plasticity of the active center and importance of the bridge helix structure for enzyme activity, overview [Svetlov 2009]; structure analysis, overview, the enzyme contains a subunit Rpo13 located at a groove between the H subunit and the clamp head domain of the A' subunit, model ing including the A' subunit jaw and clamp head domains and RpoG and Rpo13, overview [Hirata 2009]; secondary structure and organization of multi-subunit DNA-dependent RNA polymerases, overview. The Rpb8/G RNA polymerase subunit is restricted to eukaryotes and Crenarchaea. The enzyme lacks the G subunit [Kwapisz 2008]
Molecular weight in Saccharolobus solfataricus: 30000 Da (free enzyme, gel filtration) [Hirata 2008]; 40600 Da (enzyme D/L subcomplex, gel filtration) [Hirata 2008]
Crystal structure in Saccharolobus solfataricus: free enzyme and D/L subcomplex of archaeal RNAP, X-ray diffraction structure determination and analysis at 3.4 and 1.7 A resolution, respectively [Hirata 2008]; crystal structure of the core enzyme at about 3.3 A resolution [Svetlov 2009]; crystal structure determination, structure including the A' subunit jaw and clamp head domains and RpoG and Rpo13 subunits [Hirata 2009]
Cloning in Saccharolobus solfataricus: expression in Escherichia coli [Hirata 2008]
Purification in Saccharolobus solfataricus: recombinant enzymes partially from Escherichia coli [Hirata 2008]
Names used in Saccharolobus solfataricus: RNA polymerase II [Hirata 2008]; RNAP II [Hirata 2008]; RNA polymerase [Grohmann 2009, Svetlov 2009, Hirata 2009]; RNAP [Grohmann 2009, Svetlov 2009, Hirata 2009]; DNA-dependent RNA polymerase [Svetlov 2009, Kwapisz 2008]; RNA polymerase is a member of the iron-sulfur cluster protein family [Hirata 2009]; Pol I [Kwapisz 2008]; Pol II [Kwapisz 2008]; pol III [Kwapisz 2008]

Protein in Pseudomonas putida: PpY101 [Fujita 1992]; studied in [Carmona 1999, Jovcic 2008]
Natural substrates and products in Pseudomonas putida: nucleoside triphosphate + RNAn -> diphosphate + RNAn+1 (recruitment of the enzyme is a rate-limiting step for the activation of the sigma(54) promoter Pu of Pseudomonas putida, overview) [Carmona 1999]
Substrates and products in Pseudomonas putida: nucleoside triphosphate + RNAn -> diphosphate + RNAn+1 (the enzyme requires DNA as template) [Fujita 1992]; nucleoside triphosphate + RNAn -> diphosphate + RNAn+1 [Carmona 1999]
Metals and ions in Pseudomonas putida: Mg2+ (maximal activity in presence of 5-10 mM MgCl2) [Fujita 1992]
Inhibitors (-) in Pseudomonas putida: rifampicin (0.00006 mg/ml, 50% inactivation) [Fujita 1992]
Specific activity in Pseudomonas putida: 15.4% activity in rpoS-lacZ2 translational fusion PMP77F4 (delta 50 bp), relative to pMP77FK [Jovcic 2008]; 15.5% activity in rpoS-lacZ2 translational fusion PMP77F6 (delta 150 bp), relative to pMP77FK [Jovcic 2008]; 23.3% activity in rpoS-lacZ2 translational fusion PMP77FdeltaEI (delta 31 bp) , relative to pMP77FK [Jovcic 2008]; 35.8% activity in rpoS-lacZ2 translational fusion PMP77F5 (delta 100 bp), relative to pMP77FK [Jovcic 2008]; 36.1% activity in rpoS-lacZ2 translational fusion PMP77F7 (delta 200 bp), relative to pMP77FK [Jovcic 2008]; 55.7% activity in rpoS-lacZ2 translational fusion PMP77FdeltaE47III (delta 32 bp), relative to pMP77FK [Jovcic 2008]; 77.7% activity in rpoS-lacZ2 translational fusion PMP77F3 (relative to pMP77FK) [Jovcic 2008]; 78.2% activity in rpoS-lacZ2 translational fusion PMP77FINEI (insertion 78 bp), relative to pMP77FK [Jovcic 2008]
Subunits in Pseudomonas putida: betax,betax,alphax,sigmax, x * 156000 + x * 151000 + x * 87000 + x * 42000, SDS-PAGE [Fujita 1992]; subunit RpoS of RNA polymerase is a central regulator which governs the expression of a host of stationary phase-induced and osmotically regulated genesin gram-negative bacteria. [Jovcic 2008]
Molecular weight in Pseudomonas putida: 42000 Da (betax,betax,alphax,sigmax, x * 156000 + x * 151000 + x * 87000 + x * 42000, SDS-PAGE) [Fujita 1992]; 87000 Da (betax,betax,alphax,sigmax, x * 156000 + x * 151000 + x * 87000 + x * 42000, SDS-PAGE) [Fujita 1992]; 151000 Da (betax,betax,alphax,sigmax, x * 156000 + x * 151000 + x * 87000 + x * 42000, SDS-PAGE) [Fujita 1992]; 156000 Da (betax,betax,alphax,sigmax, x * 156000 + x * 151000 + x * 87000 + x * 42000, SDS-PAGE) [Fujita 1992]
pH optimum in Pseudomonas putida: 8 [Fujita 1992]; 7.5 (assay at) [Carmona 1999]
pH range in Pseudomonas putida: 7-9 (pH 7.0: about 30% of maximal activity, pH 9.0: about 60% of maximal activity) [Fujita 1992]
Temperature optimum in Pseudomonas putida: 37 °C (assay at) [Carmona 1999]
Temperature range in Pseudomonas putida: 37-50 °C (37°C: about 50% of maximal activity, 50°C: about 80% of maximal activity) [Fujita 1992]
Thermal stability in Pseudomonas putida: 30 °C (10 min, stable) [Fujita 1992]; 40 °C (10 min, slight inactivation) [Fujita 1992]; 50 °C (10 min, slight inactivation) [Fujita 1992]
Cloning in Pseudomonas putida: Production of different translational and transcriptional fusions in Escherichia coli. PCR fragments of different sizes are cloned into plasmids resulting in intermediate constructs. [Jovcic 2008]
Names used in Pseudomonas putida: RNA polymerase [Carmona 1999, Jovcic 2008]; RpoS (subunit sigma factor) [Jovcic 2008]

Protein in Pseudomonas aeruginosa: studied in [Allan 1987, Yuan 2008]; strain PAO1, ATCC 15692, and strain W1485 [Tiburzi 2008]
Natural substrates and products in Pseudomonas aeruginosa: molecular mechanisms enabling sigma factor PvdS, directing the transcription of pyoverdine and virulence genes under iron limitation, to compete with the major sigma RpoD for RNA polymerase binding, overview [Tiburzi 2008]; bacterial anti-sigma factors typically regulate sigma factor function by restricting the access of their cognate sigma-factors to the RNA polymerase RNAP core enzyme, regulation of RNAP holoenzyme, Esigma70, involving Rsd and the Rsd orthologue AlgQ, a global regulator of gene expression in Pseudomonas aeruginosa, which simultaneously interact with conserved region 2 and region 4 of sigma70 mediated by separate surfaces of Rsd, interaction with mutants of Rsd and AlgQ, mechanism, detailed overview. Rsd can strongly regulate the production of the Pseudomonas aeruginosa virulence factor pyocyanin in a manner that depends on their abilities to interact with sigma70 region 2 [Yuan 2008]
Substrates and products in Pseudomonas aeruginosa: nucleoside triphosphate + RNAn -> diphosphate + RNAn+1 (the enzyme is able to use a variety of DNA templates. DNA from bacteriphage phiPLS27 is transcribed more efficiently than DNA isolated from lamda or herring sperm. DNA isolated from bacteriophage T7 and T7 D111 is utilized more efficiently) [Allan 1987]
Metals and ions in Pseudomonas aeruginosa: Mg2+ (required, optimal activity at 10 mM MgCl2) [Allan 1987]; Mn2+ (can partially replace Mg2+, 20% of the activity with Mg2+) [Allan 1987]; KCl, ZnCl2 and CaCl2 can not replace MgCl2 in the assay mixture [Allan 1987]
Inhibitors (-) in Pseudomonas aeruginosa: actinomycin D [Allan 1987]; heparin [Allan 1987]; KCl (above 10 mM) [Allan 1987]; rifampicin [Allan 1987]; Streptolydigin [Allan 1987]; streptovaracin [Allan 1987]
Specific activity in Pseudomonas aeruginosa: 0.000178 µmol/min/mg [Allan 1987]
Source tissue in Pseudomonas aeruginosa: intracellular levels of RNAP, RpoD and PvdS in strains PAO1 and W1485, quantification of RpoD- and PvdS-dependent RNAP holoenzymes, overview [Tiburzi 2008]
Variants in Pseudomonas aeruginosa: phenotypes of several sigma70 mutants and of diverse rsd mutants, genetic screening for isolating enhanced-function Rsd mutants, overview. Interaction of Rsd and AlgQ mutants with region 2 and 4 of sigma70, overview [Yuan 2008]; R584A (site-directed mutagenesis, the RNAP holoenzyme containing this sigma70 mutant binds preferentially to promoters bearing a specifically mutated -35 element) [Yuan 2008]
Subunits in Pseudomonas aeruginosa: oligomer (beta',beta,sigma,alpha. Subunit stoichiometry is 1:1:1:2, x * 157000 + x * 148000 + x * 87000 + 2 * x * 45000, SDS-PAGE) [Allan 1987]
Molecular weight in Pseudomonas aeruginosa: 45000 Da (beta,beta,sigma,alpha. Subunit stoichiometry is 1:1:1:2, x * 157000 + x * 148000 + x * 87000 + 2 * x * 45000, SDS-PAGE) [Allan 1987]; 87000 Da (beta,beta,sigma,alpha. Subunit stoichiometry is 1:1:1:2, x * 157000 + x * 148000 + x * 87000 + 2 * x * 45000, SDS-PAGE) [Allan 1987]; 148000 Da (beta,beta,sigma,alpha. Subunit stoichiometry is 1:1:1:2, x * 157000 + x * 148000 + x * 87000 + 2 * x * 45000, SDS-PAGE) [Allan 1987]; 157000 Da (beta,beta,sigma,alpha. Subunit stoichiometry is 1:1:1:2, x * 157000 + x * 148000 + x * 87000 + 2 * x * 45000, SDS-PAGE) [Allan 1987]
pH optimum in Pseudomonas aeruginosa: 8.5 (Tris-HCl buffer) [Allan 1987]; 9 (glycine-NaOH buffer) [Allan 1987]
Stability in Pseudomonas aeruginosa: each freeze-thaw cycle results in significant loss of activity [Allan 1987]
Storage in Pseudomonas aeruginosa: 4°C, -20°C or -70°C, 50% w/v glycerol, stable for more than 3 months [Allan 1987]
Purification in Pseudomonas aeruginosa: RNAP purification from iron-starved Pseudomonas aeruginosa cells [Tiburzi 2008]
Names used in Pseudomonas aeruginosa: RNA polymerase [Tiburzi 2008]; RNAP [Tiburzi 2008]; RNA polymerase core enzyme [Yuan 2008]; RNAP core enzyme [Yuan 2008]

References:
[Fujita 1992] Fujita, M.; Amemura, A. Purification and characterization of a DNA-dependent RNA polymerase from Pseudomonas putida (1992), Biosci. Biotechnol. Biochem., 56, 1797-1800.
[Allan 1987] Allan, B.; Kropinski, A.M. DNA-dependent RNA polymerase from Pseudomonas aeruginosa (1987), Biochem. Cell Biol., 65, 776-782.
[Zillig 1979] Zillig, W.; Stetter, K.O.; Janekovic, D. DNA-dependent RNA polymerase from the archaebacterium Sulfolobus acidocaldarius (1979), Eur. J. Biochem., 96, 597-604.
[Grachev 1989] Grachev, M.A.; Mustaev, A.A.; Zaychikov, E.F.; Lindner, A.J.; Hartmann, G.R. Localisation of the binding site for the initiating substrate on the RNA polymerase from Sulfolobus acidocaldarius (1989), FEBS Lett., 250, 317-322.
[Carmona 1999] Carmona, M.; de Lorenzo, V.; Bertoni, G. Recruitment of RNA polymerase is a rate-limiting step for the activation of the sigma(54) promoter Pu of Pseudomonas putida (1999), J. Biol. Chem., 274, 33790-33794.
[Pühler 1989a] Pühler, G.; Lottspeich, F.; Zillig, W. Organization and nucleotide sequence of the genes encoding the large subunits A, B and C of the DNA-dependent RNA polymerase of the archaebacterium Sulfolobus acidocaldarius (1989), Nucleic Acids Res., 17, 4517-4534.
[Langer 1993] Langer, D.; Zillig, W. Putative tfIIs gene of Sulfolobus acidocaldarius encoding an archaeal transcription elongation factor is situated directly downstream of the gene for a small subunit of DNA-dependent RNA polymerase (1993), Nucleic Acids Res., 21, 2251.
[Jovcic 2008] Jovcic, B.; Bertani, I.; Venturi, V.; Topisirovic, L.; Kojic, M. 5' Untranslated region of the Pseudomonas putida WCS358 stationary phase sigma factor rpoS mRNA is involved in RpoS translational regulation (2008), J. Microbiol., 46, 56-61.
[Tiburzi 2008] Tiburzi, F.; Imperi, F.; Visca, P. Intracellular levels and activity of PvdS, the major iron starvation sigma factor of Pseudomonas aeruginosa (2008), Mol. Microbiol., 67, 213-227.
[Yuan 2008] Yuan, A.H.; Gregory, B.D.; Sharp, J.S.; McCleary, K.D.; Dove, S.L.; Hochschild, A. Rsd family proteins make simultaneous interactions with regions 2 and 4 of the primary sigma factor (2008), Mol. Microbiol., 70, 1136-1151.
[Kruhlak 2007] Kruhlak, M.; Crouch, E.E.; Orlov, M.; Montano, C.; Gorski, S.A.; Nussenzweig, A.; Misteli, T.; Phair, R.D.; Casellas, R. The ATM repair pathway inhibits RNA polymerase I transcription in response to chromosome breaks (2007), Nature, 447, 730-734.
[Hirata 2008] Hirata, A.; Klein, B.J.; Murakami, K.S. The X-ray crystal structure of RNA polymerase from Archaea (2008), Nature, 451, 851-854.
[Drygin 2010] Drygin, D.; Rice, W.G.; Grummt, I. The RNA polymerase I transcription machinery: an emerging target for the treatment of cancer (2010), Annu. Rev. Pharmacol. Toxicol., 50, 131-156.
[Grohmann 2009] Grohmann, D.; Hirtreiter, A.; Werner, F. Molecular mechanisms of archaeal RNA polymerase (2009), Biochem. Soc. Trans., 37, 12-17.
[Svetlov 2009] Svetlov, V.; Nudler, E. Macromolecular micromovements: how RNA polymerase translocates (2009), Curr. Opin. Struct. Biol., 19, 701-707.
[Hirata 2009] Hirata, A.; Murakami, K.S. Archaeal RNA polymerase (2009), Curr. Opin. Struct. Biol., 19, 724-731.
[Ignacak 2009] Ignacak, M.L.; Harbaugh, S.V.; Dayyat, E.; Row, B.W.; Gozal, D.; Czyzyk-Krzeska, M.F. Intermittent hypoxia regulates RNA polymerase II in hippocampus and prefrontal cortex (2009), Neuroscience, 158, 1436-1445.
[Kwapisz 2008] Kwapisz, M.; Beckouet, F.; Thuriaux, P. Early evolution of eukaryotic DNA-dependent RNA polymerases (2008), Trends Genet., 24, 211-215.
[Prangishvilli 1982] Prangishvilli, D.; Zillig, W.; Gierl, A.; Biesert, L.; Holz, I. DNA-dependent RNA polymerase of thermoacidophilic archaebacteria (1982), Eur. J. Biochem., 122, 471-477.
[Azkargorta 2014] Azkargorta, M.; Wojtas, M.; Nicola, A.; Elortza, F. Lysine methylation mapping of crenarchaeal DNA-directed RNA polymerases by collision-induced and electron-transfer dissociation mass spectrometry (2014), J. Proteome Res., 13, 2637-2648.
[Langer 1994] Langer, D.; Lottspeich, F.; Zillig, W. A subunit of an archaeal DNA-dependent RNA polymerase contains the S1 motif (1994), Nucleic Acids Res., 22, 694.
[Pühler 1989b] Pühler, G.; Leffers, H.; Gropp, F.; Palm, P.; Klenk, H.P.; Lottspeich, F.; Garrett, R.A.; Zillig, W. Archaebacterial DNA-dependent RNA polymerases testify to the evolution of the eukaryotic nuclear genome (1989), Proc. Natl. Acad. Sci. USA, 86, 4569-4573.
[Klenk 1992] Klenk, H.P.; Palm, P.; Lottspeich, F.; Zillig, W. Component H of the DNA-dependent RNA polymerases of Archaea is homologous to a subunit shared by the three eucaryal nuclear RNA polymerases (1992), Proc. Natl. Acad. Sci. USA, 89, 407-410.
[Merkulova 2015] Merkulova, N.; Sedova, V. Modified in vivo subunits of DNA-dependent RNA polymerase III in mammals (2015), Cell Tissue Biol., 9, 284-289.
[Hwang 2014] Hwang, J.S.; Hwang, S.Y.; Han, I.O. Basal transcription is regulated by lipopolysaccharide and glucosamine via the regulation of DNA binding of RNA polymerase II in RAW264.7 cells (2014), Life Sci., 110, 93-98.